Pathway figure: STING in Non-Alcoholic Fatty Liver Diseases: Potential Therapeutic Targets in Inflammation-Carcinogenesis Pathway
Paper: The STING in Non-Alcoholic Fatty Liver Diseases: Potential Therapeutic Targets in Inflammation-Carcinogenesis Pathway. Juan Lv, et al. Pharmaceuticals (Basel). 2022 Oct;15(10):1241. PMC9611148, F3
Text mining of the figure suggests these Homo sapiens genes: TBK1, CGAS, IRF3

Caption: Role of the cGAS-STING pathway in HFD-induced NAFLD []. HFD-induced NAFLD manifests as steatosis, which leads to mitochondrial stress injury and the release of mitochondrial DNA (mtDNA) into the cytosol. Subsequently, the mtDNA is recognized by cGAS and produces cGAMP to activate the STING downstream pathways, including STING-TBK1-IRF3 and STING-NF-κB, which trigger the transcription of type-I IFNs and the production of pro-inflammatory cytokines, resulting in the hepatic inflammatory response. In addition, pro-inflammatory cytokines activate the function of macrophages/KCs and produce TGF-β, which activates HSCs and aggravates liver fibrosis in NASH.
